Exercise-Mediated Browning of White Adipose Tissue: Its Significance, Mechanism and Effectiveness
Exercise-Mediated Browning of White Adipose Tissue: Its Significance, Mechanism and Effectiveness. Wang-Jing Mu, et al. Int J Mol Sci. 2021 Nov;22(21):11512. PMC8583930, F3

The role of metabolites in exercise-mediated WAT browning. Exercise increases BHIBA levels in the liver and skeletal muscle. BHIBA mediates the browning of WAT through the mTOR signaling pathway or elevated NADH/NAD+ ratio. Exercise induces skeletal muscle to produce lactate. Lactate binds to receptor GRP81 on adipocytes, which promotes the phosphorylation of P38, leading to the increased expression of PGC-1α and PPARγ. This process ultimately increases Ucp1 expression. Exercise increases the level of succinate. Oxidation of succinate can increase the mtROS level and enhance the activity of Ucp1. Exercise promotes KYNA release in skeletal muscle, which binds to and activates Gpr35 on adipocytes. This process also leads to WAT browning.
